MNXR151551: 2-deoxy-5-keto-D-gluconic acid 6-phosphate dihydroxyacetone phosphate-lyase

Reaction: 3-oxopropanoate (MNXM1368841) + dihydroxyacetone phosphate (MNXM77) = 6-phospho-5-dehydro-2-deoxy-D-gluconate (MNXM731882)
Mass and charge balanced.
EC numbers: 4.1.2.29 (5-dehydro-2-deoxyphosphogluconate aldolase)

The same reaction in each source database:
- KEGG R05378 (2-deoxy-5-keto-D-gluconic acid 6-phosphate dihydroxyacetone phosphate-lyase): 2-Deoxy-5-keto-D-gluconic acid 6-phosphate <=> 3-Oxopropanoate + Glycerone phosphate
- MetaCyc 4.1.2.29-RXN: 5-dehydro-2-deoxy-D-gluconate 6-phosphate => 3-oxopropanoate + glycerone phosphate
- Rhea 13177: 6-phospho-5-dehydro-2-deoxy-D-gluconate = 3-oxopropanoate + dihydroxyacetone phosphate
- ModelSEED rxn01176 (2-Deoxy-5-keto-D-gluconic acid 6-phosphate Dihydroxyacetone phosphate-lyase; 2-Deoxy-5-keto-D-gluconic acid 6-phosphate Dihydroxyacetone; 5-Dehydro-2-deoxy-D-glyconate-6-phosphate; 5-dehydro-2-deoxy-D-gluconate-6-phosphate malonate-semialdehyde-lyase; 5-dehydro-2-deoxy-D-gluconate-6-phosphate malonate-semialdehyde-lyase (glycerone-phosphate-forming); 5-dehydro-2-deoxyphosphogluconate aldolase; R05378; malonate-semialdehyde-lyase; phosphate-lyase; phospho-5-keto-2-deoxygluconate aldolase): DKHP = Glycerone-phosphate + 3-Oxopropanoate
- VMH D5KGPA: 6-phosphonato-5-dehydro-2-deoxy-D-gluconate(3-) => 3-oxopropanoate + Dihydroxyacetone phosphate
